The Putative Cobalt Transporter (CbtC) Family (TC 9.B.137)
==========================================================

Transporter Classification Database family. Class 9: Incompletely Characterized Transport Systems; subclass 9.B: Putative transport proteins.

The putative cobalt transporter family CbtC includes proteins of about 230 aas with 5 TMSs. These proteins are encoded in operons that are subject to regulation by vitamin B12 (Rodionov et al., 2003). They are found in α- and γ-proteobacteria. Their functions are not established. However, homologues are constituents of 4 component heavy metal transporting ABC porters such as TC# 3.A.1.22.1.